Organism: Homo sapiens
Source: TRRUST v2
Content: regulatory links found by sentence-based text mining and checked by hand

Targets, direction not stated (1):
- CYP11A1 (cytochrome P450 family 11 subfamily A member 1): PMID 18004979

Transcription factor: UBP1 (upstream binding protein 1)
